Clinically relevant inhibitors of the isoprenoid biosynthetic pathway (IBP) (a) Statins inhibit HMG CoA reductase, consequently reducing the entire IBP
Targeting protein geranylgeranylation slows tumor development in a murine model of prostate cancer metastasis. Jacqueline E. Reilly, et al. Cancer Biol Ther. 2017;18(11):872-882. PMC5710670, F1

Clinically relevant inhibitors of the isoprenoid biosynthetic pathway (IBP) (a) Statins inhibit HMG CoA reductase, consequently reducing the entire IBP. Nitrogenous bisphosphonates inhibit FPP synthase (FDPS), consequently reducing FPP, GGPP, farnesylation, and geranylgeranylation. Our novel isoprenoid bisphosphonate compounds (b) DGBP and (c) GGOHBP inhibit GGPP synthase (GGDPS), consequently reducing only GGPP and protein geranylgeranylation.

Automatic matches of the figure's words to Homo sapiens gene names (unchecked): KLHL27, FDPS, RAP1A, CDC42, RHOA, RAC1
Automatic matches of the figure's words to Mus musculus gene names (unchecked): Ipp, Fdps, ras, Rap1a, Cdc42, Rhoa, Rac1
